PKD1L3 (Homo sapiens): relations recorded in Comparative Toxicogenomics Database

PKD1L3 is affected by Licochalcone B [PMID 33647349]; Resveratrol [PMID 23557933]; aristolochic acid A [PMID 33212167]; benzo[a]pyrene [PMID 27901495]; butanal [PMID 26079696]; propofol [PMID 35238236].